MLLT4: innate immunity interactions
Curated in InnateDB. Organism: Homo sapiens.

- HRAS physically interacts with MLLT4 (physical interaction). two hybrid, PMID 10922060; two hybrid, PMID 10545207; pull down, PMID 10334923
- MLLT4 interacts with Stat3 (physical association). pull down, epithelial cell, embryonic kidney cell line, PMID 24013128
- MLLT4 physically interacts with RAP1A (physical interaction). two hybrid, PMID 10922060; anti tag coimmunoprecipitation, fibroblast, kidney, PMID 10922060; pull down, PMID 10922060
- MLLT4 physically interacts with RIT1 (physical interaction). two hybrid, PMID 10545207
- PFN1 physically interacts with MLLT4 (physical interaction). two hybrid, PMID 10922060; pull down, PMID 10922060
- RIT2 physically interacts with MLLT4 (physical interaction). two hybrid, PMID 10545207